Mettl8 (MGI:MGI:2385142)
GO-CAM causal activity model. Organism: Mus musculus.

Annotated activities:
- Mettl8 has histone acetyltransferase activity [direct assay: PMID 15992539]
- Mettl8 acts causally upstream of or within skeletal muscle tissue development [direct assay: PMID 15992539]
- Mettl8 acts causally upstream of or within fat cell differentiation [direct assay: PMID 15992539]
Other statements:
- Mettl8 (located in cytoplasm) [direct assay: PMID 15992539]
- Mettl8 (located in nucleus) [direct assay: PMID 15992539]